Proteasomal Pup-dependent pathway in Bifidobacterium longum (strain NCC 2705)

Class: Protein degradation

Member: Pup--protein ligase, gene pafA (BL1797), UniProt Q8G3G3, EC 6.3.1.19
  ATP + [prokaryotic ubiquitin-like protein]-L-glutamate + [protein]-L-lysine = ADP + phosphate + N(6)-([prokaryotic ubiquitin-like protein]-gamma-L-glutamyl)-[protein]-L-lysine.
  Evidence for the pathway: by sequence model
Member: Prokaryotic ubiquitin-like protein Pup, gene pup (BL1796.1), UniProt P0CG92
  Function: Protein modifier that is covalently attached to lysine residues of substrate proteins, thereby targeting them for proteasomal degradation. The tagging system is termed pupylation (By similarity).
